CR and IF on cardiac metabolism
Nutritional Regulation of Cardiac Metabolism and Function: Molecular and Epigenetic Mechanisms and Their Role in Cardiovascular Disease Prevention. Lucia Capasso, et al. Nutrients. 2026 Jan;18(1). PMC12787921, F5

Effects of CR and IF on cardiac metabolism. CR and IF transiently activate AMPK-SIRT1 and inhibit mTOR, promoting mitochondrial biogenesis, redox balance, and enhanced cellular stress resistance. These coordinated metabolic and epigenetic adaptations contribute to long-term cardioprotection. Green arrows indicate activation or upregulation of pathways, whereas red arrows indicate downregulation of signaling. CR (Calorie Restriction); IF (Intermittent Fasting); AMPK (AMP-activated protein kinase); SIRT1 (Sirtuin1); Nrf2 (nuclear factor erythroid 2-related factor 2); mTOR (Mammalian target of rapamycin)
